Pathway figure: Diagram of knockdown of TFPI-anchored endothelial cells induced a more severe LPS-induced acute lung injury via NFKB signaling pathway
Paper: Knockdown of TFPI-Anchored Endothelial Cells Exacerbates Lipopolysaccharide-Induced Acute Lung Injury Via NF-κB Signaling Pathway. Bao Q. Wang, et al. Shock. 2019 Feb;51(2):235-246. PMC6319582, Fig. 7
Possible Homo sapiens genes, matched automatically to the figure's text: TFPI, TLR4, VCAM1, ACE2, TNF

Caption: Diagram of knockdown of TFPI-anchored endothelial cells induced a more severe LPS-induced acute lung injury via NF-κB signaling pathway.
